Vismodegib
Vismodegib. Charles M. Rudin. Nat Rev Drug Discov. ;11(6):437-438. PMC3383648, F1

The Hedgehog pathway is normally regulated through a cascade of primarily inhibitory signals. Any of 3 mammalian Hedgehog (Hh) ligands (Sonic, Indian, or Desert Hedgehog) bind to cell surface PTCH1. Ligand binding to PTCH1 relieves PTCH1 inhibition of the critical activator of Hedgehog signaling, SMO. PTCH1 deficiency, found in the majority of BCC and about 30% of medulloblastoma, is associated with constitutive, ligand-independent activation of SMO. In mammalian cells, derepression of SMO is associated with its translocation from internal vesicles to the cell membrane cilium (not shown). Active SMO signals downstream through an intermediary Sufu, promoting the release of Gli family transcription factors which can then translocate to the nucleus to affect gene transcription. There are multiple Gli proteins whose functions are somewhat cell type dependent; in general, Gli2 appears to be a particularly strong activator of downstream gene transcription (along with Gli1), while Gli3 is in most contexts inhibitory. Pathway activation and release from Sufu can lead to proteosomal degradation of Gli3, and to preferential nuclear translocation of Gli1 and Gli2, which activate transcription of multiple target genes, including key regulators of the Hedgehog pathway, notably Gli1 and PTCH1. Vismodegib binds to the extracellular domain of SMO, markedly inhibiting downstream signaling, even in the absence of PTCH1. The first documented mechanism of clinical acquired resistance to vismodegib is a secondary mutation in the extracellular domain of SMO, D473H (indicated in the inset as a red circle), which prevents vismodegib binding.

Text mining of the figure suggests these Homo sapiens genes: SMO, PTCH1, SUFU, GLI1, HHIP, PTCH2, GLI3, GLI2
